Paper: PMC2830872
Pathway figure: Signaling Mechanisms in Thyroid Hormone-Induced Cardiac Hypertrophy
